Organism: Saccharomyces cerevisiae S288C

Components:
1. NOC2 (Nucleolar complex protein 2, UniProt P39744)
2. MAK21 (Ribosome biogenesis protein MAK21, UniProt Q12176)

Evidence: physical interaction evidence used in manual assertion (ECO:0000353); intact:EBI-1166276
References: PMID 11371346

Complex: NOC1-NOC2 pre-ribosome maturation complex
Complex Portal accession: CPX-1733
Also called: Noc1p-Noc2p; Mak21-Noc2 complex

Associates with 90S and 66S pre-ribosomes and is enriched in the nucleolus. Required for for intranuclear movement and maturation of ribosomal precursor particles.

Gene Ontology: ribosomal large subunit biogenesis (GO:0042273); Noc1p-Noc2p complex (GO:0030690); nucleolus (GO:0005730)